Citric acid = Isocitric acid ( Citrate cycle )
Source: INOH, through Pathway Commons. Organism: Homo sapiens.
Genes (2): ACO1, ACO2
Small molecules (3): Citric acid; Isocitric acid; cis-Aconitic acid
These relations were computed from reaction records, so a cited paper may support only one of the underlying steps. Where INOH names a whole class, such as kinases, every member is listed, tested or not.

Relations between its molecules:
- cis-Aconitic acid is consumed under control of ACO1, ACO2.
- cis-Aconitic acid is used to produce Citric acid, Isocitric acid.
- Each of ACO1, ACO2 controls production of Citric acid, Isocitric acid.